# ylbQ to bshC operon

Organism: Bacillus subtilis 168
Source: SubtiWiki

Genes in order:
1. ylbQ (BSU_15110)
2. bshC (BSU_15120): cysteine-adding enzyme

Sigma factor: sigA
Activated by: spx
